pppA2'p5'A2'p5'A
KEGG compound C20936
Also called: Trimeric 2-5A; 2',5'-Triadenylate 5'-triphosphate

[Properties]
Formula: C30H40N15O25P5
Exact mass: 1165.1008
Mol weight: 1165.5929

[Reactions]
3 ATP <=> pppA2'p5'A2'p5'A + 2 Diphosphate (R10909, EC 2.7.7.84)

[Cross-references]
PubChem: 254741398
ChEMBL: CHEMBL404038
PDB-CCD: 25L[PDBj]
